Gentisate aldehyde (cpd03315) in ModelSEED biochemistry

formula C7H6O3, charge 0, mass 138.0; SMILES O=Cc1cc(O)ccc1O; InChIKey CLFRCXCBWIQVRN-UHFFFAOYSA-N

Synonyms: 2,5-Dihydroxybenzaldehyde; 2,5-dihydroxybenzaldehyde; gentisaldehyde

KEGG C05585; MetaCyc CPD-16722

Formed in:
- NADPH + O2 + Homogentisate => H2O + NADP + CO2 + Gentisate aldehyde (rxn01824, EC 4.1.1.-)
- O2 + H+ + Homogentisate => H2O + CO2 + Gentisate aldehyde (rxn01826, EC 1.13.12.-)
- (4S,5R,6R)-5,6-epoxy-4-hydroxy-2-hydroxymethylcyclohex-2-en-1-one => H2O + Gentisate aldehyde (rxn42192)
- NADP + Gentisyl alcohol <=> NADPH + H+ + Gentisate aldehyde (rxn43819)
Consumed in:
- H2O + NAD + Gentisate aldehyde => NADH + 2 H+ + Gentisate (rxn01918, EC 1.2.1.29)
- H2O + O2 + Gentisate aldehyde => H2O2 + H+ + Gentisate (rxn01920, EC 1.2.3.1)
- H2O + NADP + Gentisate aldehyde => NADPH + 2 H+ + Gentisate (rxn48478)